Pathway figure: Proposed biosynthetic pathway for dimethylarsinylribosides
Paper: PMC4278203
